Reaction: 2 D-mannose (MNXM1364107) + Asn(-b1)GlcNAc(4-b1)GlcNAc(4-b1)Man[(6-a1)Man](3-a1)Man (MNXM148089) = Asn(-b1)GlcNAc(4-b1)GlcNAc(4-b1)Man[(6-a1)Man[(6-a1)Man](3-a1)Man](3-a1)Man (MNXM148088) + 2 H2O (WATER)
Not balanced or not checked.
Compounds:
- D-mannose (MNXM1364107; chebi:4208), C6H12O6, charge 0, SMILES OC[C@H]1OC(O)[C@@H](O)[C@@H](O)[C@@H]1O
- Asn(-b1)GlcNAc(4-b1)GlcNAc(4-b1)Man[(6-a1)Man](3-a1)Man (MNXM148089; biggM:asnglcnacglcnacman_man_man)
- Asn(-b1)GlcNAc(4-b1)GlcNAc(4-b1)Man[(6-a1)Man[(6-a1)Man](3-a1)Man](3-a1)Man (MNXM148088; biggM:asnglcnacglcnacman_man_man_man_man)
- H2O (WATER; mnx:WATER), H2O, charge 0, SMILES [H]O[H]

The same reaction in each source database:
- BiGG: 2 D-Mannose + Asn(-b1)GlcNAc(4-b1)GlcNAc(4-b1)Man[(6-a1)Man](3-a1)Man = 2 H2O H2O + Asn(-b1)GlcNAc(4-b1)GlcNAc(4-b1)Man[(6-a1)Man[(6-a1)Man](3-a1)Man](3-a1)Man
- ModelSEED: 2 H2O + Asn(-b1)GlcNAc(4-b1)GlcNAc(4-b1)Man[(6-a1)Man[(6-a1)Man](3-a1)Man](3-a1)Man = 2 D-Mannose + Asn(-b1)GlcNAc(4-b1)GlcNAc(4-b1)Man[(6-a1)Man](3-a1)Man

Names: Mannosyl-oligosaccharide 1,3-1,6-alpha-mannosidase (asnglcnacglcnacman(man)man); mannosyl-oligosaccharide 1,3-1,6-alpha-mannosidase (asnglcnacglcnacman(man)man); R_MM2

Source identifiers: BiGG MM2, ModelSEED rxn35308
MetaNetX MNXR188429
